Resveratrol (part 35 of 38)
Homo sapiens, Comparative Toxicogenomics Database, MeSH D000077185

- Resveratrol inhibits the reaction [deoxynivalenol results in increased negative regulation of cell population proliferation], in Hep G2 Cells (PMID 37419272)
- Resveratrol metabolite affects negative regulation of cell population proliferation, in HCT116 Cells (PMID 23650147)
- Resveratrol metabolite affects negative regulation of cell population proliferation, in Caco-2 Cells (PMID 23650147)
- Resveratrol metabolite affects negative regulation of cell population proliferation, in Colon, Cell Line, Tumor (PMID 23650147)
- [Resveratrol metabolite results in decreased expression of CCND1 protein] which affects negative regulation of cell population proliferation, in Colon, Cell Line, Tumor (PMID 23650147)
- Resveratrol promotes the reaction [Cisplatin affects negative regulation of cell population proliferation], in Skin, Cell Line, Tumor (PMID 24196280)
- Resveratrol promotes the reaction [Etoposide affects negative regulation of cell population proliferation], in Skin, Cell Line, Tumor (PMID 24196280)
- Resveratrol promotes the reaction [Pemetrexed affects negative regulation of cell population proliferation], in Lung, Cell Line, Tumor (PMID 23912706)
- [[Resveratrol results in decreased phosphorylation of STAT3 protein] co-treated with [[Resveratrol results in decreased expression of MCL1 protein] co-treated with [Resveratrol results in decreased expression of BIRC3 protein]]] affects negative regulation of cell population proliferation, in T-Lymphocytes, Cell Line (PMID 24090995)
- Resveratrol affects negative regulation of cellular response to hypoxia, in Adipose Tissue (PMID 23466666)
- Resveratrol affects negative regulation of cellular response to hypoxia, in Pulmonary Artery, Myocytes, Smooth Muscle, Cells, Cultured (PMID 24951775)
- Resveratrol affects negative regulation of cholesterol biosynthetic process, in Endometrium, Stromal Cells, Cells, Cultured (PMID 23386644)
- Resveratrol affects negative regulation of cholesterol biosynthetic process, in Hepatocytes, Cell Line (PMID 24331693)
- Resveratrol promotes the reaction [Simvastatin affects negative regulation of cholesterol biosynthetic process], in Endometrium, Stromal Cells, Cells, Cultured (PMID 23386644)
- Resveratrol affects negative regulation of cortisol secretion, in Adrenal Glands, Cell Line, Tumor (PMID 24610083)
- Resveratrol analog affects negative regulation of cortisol secretion, in Adrenal Glands, Cell Line, Tumor (PMID 24610083)
- Resveratrol affects negative regulation of dehydroepiandrosterone secretion, in Adrenal Glands, Cell Line, Tumor (PMID 24610083)
- Resveratrol analog affects negative regulation of dehydroepiandrosterone secretion, in Adrenal Glands, Cell Line, Tumor (PMID 24610083)
- Resveratrol results in increased negative regulation of DNA biosynthetic process, in Human Umbilical Vein Endothelial Cells (PMID 31151226)
- [Pemetrexed co-treated with Resveratrol] affects negative regulation of DNA repair, in Lung, Cell Line, Tumor (PMID 23912706)
- Resveratrol affects negative regulation of epithelial to mesenchymal transition, in Pancreas, Cell Line, Tumor (PMID 23992306)
- Resveratrol analog affects negative regulation of estradiol secretion, in Adrenal Glands, Cell Line, Tumor (PMID 24610083)
- Resveratrol affects negative regulation of fatty acid oxidation, in Muscle, Skeletal, Cells, Cultured (PMID 22898769)
- Resveratrol affects negative regulation of glucose import, in HT29 Cells (PMID 24221993)
- Resveratrol affects negative regulation of glucose import, in Breast, Cell Line, Tumor (PMID 24221993)
- Resveratrol inhibits the reaction [SLC2A1 protein affects negative regulation of glucose import], in Cell Line, Tumor (PMID 23615963)
- Resveratrol affects negative regulation of glucose transmembrane transport, in Erythrocytes (PMID 23615963)
- Resveratrol inhibits the reaction [tert-Butylhydroperoxide affects negative regulation of glucose transmembrane transport], in Placenta, Cell Line (PMID 24432408, 24513520)
- Resveratrol inhibits the reaction [Glucose results in increased negative regulation of glutathione biosynthetic process], in Eye, Retina, Endothelial Cells, Cell Line (PMID 39719253)
- SIRT1 protein promotes the reaction [Resveratrol inhibits the reaction [Glucose results in increased negative regulation of glutathione biosynthetic process]], in Eye, Retina, Endothelial Cells, Cell Line (PMID 39719253)
- Resveratrol affects negative regulation of glycolytic process, in Caco-2 Cells (PMID 23536519)
- Resveratrol affects negative regulation of histone deacetylase activity, in Hep G2 Cells (PMID 24023672)
- Resveratrol affects negative regulation of histone deacetylase activity, in Blood (PMID 24023672)
- 6-chloro-2,3,4,9-tetrahydro-1H-carbazole-1-carboxamide inhibits the reaction [Resveratrol results in increased negative regulation of histone H4 acetylation], in Neurons, Cell Line, Tumor (PMID 26307266)
- Resveratrol results in increased negative regulation of histone H4 acetylation, in Neurons, Cell Line, Tumor (PMID 26307266)
- Resveratrol affects negative regulation of histone H4-K16 acetylation, in Keratinocytes, Cell Line (PMID 23463510)
- Resveratrol affects negative regulation of I-kappaB kinase/NF-kappaB signaling, in Adipocytes, Cells, Cultured (PMID 23819014)
- Resveratrol affects negative regulation of I-kappaB kinase/NF-kappaB signaling, in MCF-7 Cells (PMID 23452621)
- Resveratrol affects negative regulation of I-kappaB kinase/NF-kappaB signaling, in Chondrocytes, Cells, Cultured (PMID 24758933)
- Resveratrol affects negative regulation of inflammatory response, in Lung, Epithelial Cells, Cells, Cultured (PMID 24617573)
- Resveratrol affects negative regulation of inflammatory response, in Macrophages, Cell Line (PMID 24149798)
- Resveratrol affects negative regulation of inflammatory response, in Mesenchymal Stem Cells, Cells, Cultured (PMID 24962570)
- Resveratrol affects negative regulation of inflammatory response, in Blood Cells (PMID 23224687)
- Resveratrol affects negative regulation of inflammatory response, in Chondrocytes, Cells, Cultured (PMID 24758933)
- SIRT1 protein affects the reaction [Resveratrol affects negative regulation of inflammatory response], in Mesenchymal Stem Cells, Cells, Cultured (PMID 24962570)
- Resveratrol affects negative regulation of interleukin-10 production, in B-Lymphocytes, Cells, Cultured (PMID 23251493)
- [Resveratrol co-treated with [Lipopolysaccharides binds to and results in increased activity of TLR4 protein]] affects negative regulation of interleukin-10 production, in Blood Cells, Cells, Cultured (PMID 24035785)
- [Resveratrol co-treated with TLR2 protein] affects negative regulation of interleukin-10 production, in Monocytes, Cells, Cultured (PMID 24035785)
- Resveratrol affects negative regulation of interleukin-13 production, in B-Lymphocytes, Cells, Cultured (PMID 23251493)
- Resveratrol affects negative regulation of interleukin-6 production, in Coronary Vessels, Myocytes, Smooth Muscle, Cells, Cultured (PMID 23661232)
- Resveratrol affects negative regulation of interleukin-6 production, in B-Lymphocytes, Cells, Cultured (PMID 23251493)
- Resveratrol affects negative regulation of interleukin-8 production, in Coronary Vessels, Myocytes, Smooth Muscle, Cells, Cultured (PMID 23661232)
- Resveratrol affects negative regulation of JNK cascade, in Liver, Cell Line, Tumor (PMID 23437203)
- Arsenic Trioxide promotes the reaction [Resveratrol results in increased negative regulation of mitotic cell cycle], in Lung, Cell Line, Tumor (PMID 26772155)
- Resveratrol analog results in increased negative regulation of mitotic cell cycle, in HeLa Cells (PMID 21851083)
- Resveratrol analog results in increased negative regulation of mitotic cell cycle, in Lung, Cell Line, Tumor (PMID 25776512)
- [Resveratrol co-treated with pterostilbene] results in increased negative regulation of mitotic cell cycle, in Mammary Glands, Human, Cell Line, Tumor (PMID 26459286)
- Resveratrol inhibits the reaction [Temozolomide results in increased negative regulation of mitotic cell cycle], in Astrocytes, Cell Line, Tumor (PMID 23522185)
- Resveratrol promotes the reaction [Arsenic Trioxide results in increased negative regulation of mitotic cell cycle], in Lung, Cell Line, Tumor (PMID 26772155)
- Resveratrol promotes the reaction [Temozolomide results in increased negative regulation of mitotic cell cycle], in Brain, Cell Line, Tumor (PMID 22530672)
- Resveratrol results in increased negative regulation of mitotic cell cycle, in Thyroid Gland, Cell Line, Tumor (PMID 23594881)
- Resveratrol results in increased negative regulation of mitotic cell cycle, in Breast, Tumor Cells, Cultured (PMID 23840623)
- Resveratrol results in increased negative regulation of mitotic cell cycle, in U937 Cells (PMID 22923501)
- Resveratrol results in increased negative regulation of mitotic cell cycle, in T-Lymphocytes, Cell Line, Tumor (PMID 23445485)
- Resveratrol results in increased negative regulation of mitotic cell cycle, in Monocytes, Cell Line, Tumor (PMID 23445485)
- Resveratrol results in increased negative regulation of mitotic cell cycle, in Blood, Cell Line, Tumor (PMID 23445485)
- Resveratrol results in increased negative regulation of mitotic cell cycle, in Hep G2 Cells (PMID 24603648)
- Resveratrol results in increased negative regulation of mitotic cell cycle, in Urinary Bladder, Cell Line, Tumor (PMID 24587049)
- Resveratrol results in increased negative regulation of mitotic cell cycle, in Killer Cells, Natural, Cell Line, Tumor (PMID 23372833)
- Resveratrol results in increased negative regulation of mitotic cell cycle, in Dermis, Fibroblasts (PMID 24317052)
- Resveratrol results in increased negative regulation of mitotic cell cycle, in Astrocytes, Cell Line, Tumor (PMID 23522185)
- Resveratrol results in increased negative regulation of mitotic cell cycle, in HT29 Cells (PMID 26044878)
- Resveratrol results in increased negative regulation of mitotic cell cycle, in Lung, Cell Line, Tumor (PMID 26772155)
- Resveratrol results in increased negative regulation of mitotic cell cycle, in Hypopharynx, Cell Line, Tumor (PMID 27064016)
- Resveratrol results in increased negative regulation of mitotic cell cycle, in Breast, Cell Line, Tumor (PMID 25448084)
- Resveratrol results in increased negative regulation of mitotic cell cycle, in Brain, Cell Line, Tumor (PMID 22530672)
- Resveratrol results in increased negative regulation of mitotic cell cycle, in Stomach, Cell Line, Tumor (PMID 26530632)
- Resveratrol results in increased negative regulation of mitotic cell cycle, in Kidney, Cell Line, Tumor (PMID 26911335)
- Resveratrol results in increased negative regulation of mitotic cell cycle, in Mammary Glands, Human, Cell Line, Tumor (PMID 26459286)
- Resveratrol results in increased negative regulation of mitotic cell cycle, in HeLa Cells (PMID 29274324)
- Resveratrol results in increased negative regulation of mitotic cell cycle, in Human Umbilical Vein Endothelial Cells (PMID 31151226)
- Resveratrol results in increased negative regulation of mitotic cell cycle, in Tongue, Cell Line, Tumor (PMID 32621571)
- SIRT1 protein inhibits the reaction [Resveratrol results in increased negative regulation of mitotic cell cycle], in Hep G2 Cells (PMID 24603648)
- Vorinostat inhibits the reaction [Resveratrol results in increased negative regulation of mitotic cell cycle], in U937 Cells (PMID 22923501)
- Resveratrol affects negative regulation of MyD88-independent toll-like receptor signaling pathway, in Chondrocytes, Cells, Cultured (PMID 24758933)
- Panobinostat promotes the reaction [Resveratrol affects negative regulation of NF-kappaB transcription factor activity], in Lymphatic System, Cell Line, Tumor (PMID 23681230)
- Resveratrol affects negative regulation of NF-kappaB transcription factor activity, in Adipocytes, Cells, Cultured (PMID 23819014)
- Resveratrol affects negative regulation of NF-kappaB transcription factor activity, in Lymphatic System, Cell Line, Tumor (PMID 23681230)
- Resveratrol affects negative regulation of NF-kappaB transcription factor activity, in MCF-7 Cells (PMID 23452621)
- Resveratrol affects negative regulation of NF-kappaB transcription factor activity, in Chondrocytes, Cells, Cultured (PMID 24758933)
- Resveratrol affects negative regulation of NF-kappaB transcription factor activity, in B-Lymphocytes, Cells, Cultured (PMID 23251493)
- Resveratrol promotes the reaction [pyrrolidine dithiocarbamic acid affects negative regulation of NF-kappaB transcription factor activity], in Endothelial Cells, Cell Line (PMID 24513509)
- Resveratrol affects negative regulation of NIK/NF-kappaB signaling, in Chondrocytes, Cells, Cultured (PMID 24758933)
- Resveratrol affects negative regulation of NIK/NF-kappaB signaling, in B-Lymphocytes, Cells, Cultured (PMID 23251493)
- Resveratrol affects negative regulation of Notch signaling pathway, in Cervix Uteri, Cell Line, Tumor (PMID 25061499)
- Resveratrol affects negative regulation of Notch signaling pathway, in Adipose Tissue (PMID 23958793)
- dorsomorphin inhibits the reaction [Resveratrol affects negative regulation of oxidative stress-induced cell death], in T-Lymphocytes, Cells, Cultured (PMID 23829535)
- Resveratrol affects negative regulation of peptidyl-serine phosphorylation of STAT protein, in T-Lymphocytes, Cell Line (PMID 24090995)
- Resveratrol affects negative regulation of phosphatidylinositol 3-kinase activity, in Lung, Epithelial Cells, Cells, Cultured (PMID 24617573)
- 6-chloro-2,3,4,9-tetrahydro-1H-carbazole-1-carboxamide inhibits the reaction [Resveratrol affects negative regulation of protein kinase B signaling], in Hep G2 Cells (PMID 24064760)
- Resveratrol affects negative regulation of protein kinase B signaling, in Prostate, Cell Line, Tumor (PMID 23272133)
- Resveratrol affects negative regulation of protein kinase B signaling, in Nasopharynx, Cell Line, Tumor (PMID 23314035)
- Resveratrol affects negative regulation of protein kinase B signaling, in T-Lymphocytes, Cell Line, Tumor (PMID 24331535)
- Resveratrol affects negative regulation of protein kinase B signaling, in Hep G2 Cells (PMID 24064760)
- SIRT1 protein affects the reaction [Resveratrol affects negative regulation of protein kinase B signaling], in Hep G2 Cells (PMID 24064760)
- Resveratrol affects negative regulation of pyruvate kinase activity, in Caco-2 Cells (PMID 23536519)
- 6-chloro-2,3,4,9-tetrahydro-1H-carbazole-1-carboxamide inhibits the reaction [Resveratrol affects negative regulation of receptor signaling pathway via JAK-STAT], in Hep G2 Cells (PMID 24064760)
- Resveratrol affects negative regulation of receptor signaling pathway via JAK-STAT, in Hep G2 Cells (PMID 24064760)
- SIRT1 protein affects the reaction [Resveratrol affects negative regulation of receptor signaling pathway via JAK-STAT], in Hep G2 Cells (PMID 24064760)
- Resveratrol affects negative regulation of response to oxidative stress, in Leukocytes, Cell Line (PMID 24413982)
- Resveratrol affects negative regulation of response to oxidative stress, in Granulosa Cells, Cells, Cultured (PMID 24170104)
- Resveratrol affects negative regulation of response to oxidative stress, in Human Umbilical Vein Endothelial Cells (PMID 23358928)
- Resveratrol affects negative regulation of response to oxidative stress, in Thyroid Gland, Arteries (PMID 23753407)
- SIRT1 protein affects the reaction [Resveratrol affects negative regulation of response to oxidative stress], in Human Umbilical Vein Endothelial Cells (PMID 23358928)
- Resveratrol affects negative regulation of testosterone secretion, in Adrenal Glands, Cell Line, Tumor (PMID 24610083)
- Resveratrol analog affects negative regulation of testosterone secretion, in Adrenal Glands, Cell Line, Tumor (PMID 24610083)
- 6-chloro-2,3,4,9-tetrahydro-1H-carbazole-1-carboxamide inhibits the reaction [Resveratrol results in increased negative regulation of transcription by RNA polymerase II], in Neurons, Cell Line, Tumor (PMID 26307266)
- Resveratrol results in increased negative regulation of transcription by RNA polymerase II, in Neurons, Cell Line, Tumor (PMID 26307266)
- Resveratrol affects negative regulation of transforming growth factor beta1 production, in Keloid, Fibroblasts, Cells, Cultured (PMID 23815229)
- Resveratrol affects negative regulation of triglyceride biosynthetic process, in Hepatocytes, Cell Line (PMID 24331693)
- Resveratrol affects negative regulation of tyrosine phosphorylation of STAT protein, in T-Lymphocytes, Cell Line (PMID 24090995)
- Resveratrol affects negative regulation of tyrosine phosphorylation of STAT protein, in B-Lymphocytes, Cells, Cultured (PMID 23251493)
- Resveratrol affects negative regulation of viral transcription, in B-Lymphocytes, Cells, Cultured (PMID 23251493)
- Resveratrol affects negative regulation of Wnt signaling pathway, in Cervix Uteri, Cell Line, Tumor (PMID 25061499)
- Resveratrol affects negative regulation of Wnt signaling pathway, in Adipose Tissue (PMID 23958793)
- Resveratrol affects negative regulation of wound healing, in Retinal Pigment Epithelium, Epithelial Cells, Cells, Cultured (PMID 24729934)
- [Resveratrol co-treated with pterostilbene co-treated with Quercetin co-treated with tocotrienol, delta co-treated with Niacin] results in decreased nitric oxide biosynthetic process, in Serum (PMID 24319627)
- [Raloxifene Hydrochloride co-treated with Resveratrol] affects nitric oxide metabolic process, in MCF-7 Cells (PMID 29705353)
- [Raloxifene Hydrochloride co-treated with Resveratrol] affects nitric oxide metabolic process, in Breast, Cell Line, Tumor (PMID 29705353)
- [[Raloxifene Hydrochloride co-treated with Resveratrol] affects nitric oxide metabolic process] which results in decreased abundance of Nitric Oxide, in MCF-7 Cells (PMID 29705353)
- [[Raloxifene Hydrochloride co-treated with Resveratrol] affects nitric oxide metabolic process] which results in decreased abundance of Nitric Oxide, in Breast, Cell Line, Tumor (PMID 29705353)
- Resveratrol affects nitric oxide metabolic process, in Breast, Cell Line, Tumor (PMID 29705353)
- [Resveratrol affects nitric oxide metabolic process] which results in decreased abundance of Nitric Oxide, in Breast, Cell Line, Tumor (PMID 29705353)
- [Resveratrol co-treated with Clofarabine] affects nuclear fragmentation involved in apoptotic nuclear change, in Epithelium, Cell Line, Tumor (PMID 24239893)
- 3-methyladenine inhibits the reaction [Resveratrol results in increased phagosome acidification], in Hep G2 Cells (PMID 25943029)
- 6-chloro-2,3,4,9-tetrahydro-1H-carbazole-1-carboxamide inhibits the reaction [Resveratrol results in increased phagosome acidification], in Hep G2 Cells (PMID 25943029)
- Resveratrol results in increased phagosome acidification, in Hep G2 Cells (PMID 25943029)
- Resveratrol inhibits the reaction [[SOD1 protein mutant form results in increased susceptibility to Thimerosal] which results in decreased plasma membrane organization], in Cerebral Cortex, Neurons, Cells, Cultured (PMID 30503815)
- Resveratrol affects positive regulation of aldosterone secretion, in Adrenal Glands, Cell Line, Tumor (PMID 24610083)
- Resveratrol analog affects positive regulation of aldosterone secretion, in Adrenal Glands, Cell Line, Tumor (PMID 24610083)
- Resveratrol analog inhibits the reaction [Estradiol results in increased positive regulation of alkaline phosphatase activity], in Endometrium, Cell Line, Tumor (PMID 27159630)
- Resveratrol analog results in increased positive regulation of alkaline phosphatase activity, in Endometrium, Cell Line, Tumor (PMID 27159630)
- Resveratrol inhibits the reaction [Estradiol results in increased positive regulation of alkaline phosphatase activity], in Endometrium, Cell Line, Tumor (PMID 27159630)
- Resveratrol results in increased positive regulation of alkaline phosphatase activity, in Endometrium, Cell Line, Tumor (PMID 27159630)
- Resveratrol inhibits the reaction [Glucose results in increased positive regulation of angiogenesis], in Eye, Retina, Endothelial Cells, Cell Line (PMID 39719253)
- Resveratrol inhibits the reaction [Oxygen deficiency affects positive regulation of angiogenesis], in Adipose Tissue (PMID 23466666)
- SIRT1 protein promotes the reaction [Resveratrol inhibits the reaction [Glucose results in increased positive regulation of angiogenesis]], in Eye, Retina, Endothelial Cells, Cell Line (PMID 39719253)
- Resveratrol results in increased positive regulation of apoptotic DNA fragmentation, in Human Umbilical Vein Endothelial Cells (PMID 31151226)
- 2-(2-amino-3-methoxyphenyl)-4H-1-benzopyran-4-one inhibits the reaction [Resveratrol affects positive regulation of apoptotic process], in Ovary, Cell Line, Tumor (PMID 23495037)
- [2,5,7,8-tetramethyl-2R-(4R,8R,12-trimethyltridecyl)chroman-6-yloxy acetic acid co-treated with methylselenic acid co-treated with Resveratrol] results in increased positive regulation of apoptotic process, in Mammary Glands, Human, Cell Line, Tumor (PMID 18444175)
- [2,5,7,8-tetramethyl-2R-(4R,8R,12-trimethyltridecyl)chroman-6-yloxy acetic acid co-treated with methylselenic acid co-treated with Resveratrol] results in increased positive regulation of apoptotic process, in Prostate, Cell Line, Tumor (PMID 18444175)
- [2,5,7,8-tetramethyl-2R-(4R,8R,12-trimethyltridecyl)chroman-6-yloxy acetic acid co-treated with methylselenic acid co-treated with Resveratrol] results in increased positive regulation of apoptotic process, in Mammary Glands, Human, Epithelial Cells, Cell Line, Transformed (PMID 18444175)
- 3-methyladenine promotes the reaction [Resveratrol affects positive regulation of apoptotic process], in T-Lymphocytes, Cell Line, Tumor (PMID 24331535)
- AICA ribonucleotide promotes the reaction [Resveratrol inhibits the reaction [Glucose results in increased positive regulation of apoptotic process]], in Human Umbilical Vein Endothelial Cells (PMID 26188290)
- Arsenic Trioxide promotes the reaction [Resveratrol results in increased positive regulation of apoptotic process], in Myeloid Progenitor Cells, Cell Line, Tumor (PMID 25144547)
- BBC3 protein promotes the reaction [[Erlotinib Hydrochloride co-treated with Resveratrol] results in increased positive regulation of apoptotic process], in Lung, Cell Line, Tumor (PMID 25895606)
- benzyloxycarbonyl-valyl-alanyl-aspartyl-fluoromethane inhibits the reaction [[Erlotinib Hydrochloride co-treated with Resveratrol] results in increased positive regulation of apoptotic process], in Lung, Cell Line, Tumor (PMID 25895606)
- BIRC5 protein inhibits the reaction [[Erlotinib Hydrochloride co-treated with Resveratrol] results in increased positive regulation of apoptotic process], in Lung, Cell Line, Tumor (PMID 25895606)
- Cytochalasin D inhibits the reaction [Resveratrol affects positive regulation of apoptotic process], in Ovary, Cell Line, Tumor (PMID 23495037)
- dorsomorphin inhibits the reaction [Resveratrol inhibits the reaction [Glucose results in increased positive regulation of apoptotic process]], in Human Umbilical Vein Endothelial Cells (PMID 26188290)
- [Doxorubicin co-treated with Resveratrol] results in increased positive regulation of apoptotic process, in Mammary Glands, Human, Cell Line, Tumor (PMID 26969377)
- [Erlotinib Hydrochloride co-treated with Resveratrol] results in increased positive regulation of apoptotic process, in Lung, Cell Line, Tumor (PMID 25895606)
- [methoxy poly(ethylene glycol-co-epsilon-caprolactone) co-treated with tocophersolan co-treated with Resveratrol] results in increased positive regulation of apoptotic process, in MCF-7 Cells (PMID 25392124)
- MIR126 mRNA promotes the reaction [Resveratrol inhibits the reaction [Hydrogen Peroxide results in increased positive regulation of apoptotic process]], in Human Umbilical Vein Endothelial Cells (PMID 24107596)
- MIR21 mRNA inhibits the reaction [Resveratrol affects positive regulation of apoptotic process], in Pancreas, Cell Line, Tumor (PMID 23359184)
- Panobinostat promotes the reaction [Resveratrol affects positive regulation of apoptotic process], in Lymphatic System, Cell Line, Tumor (PMID 23681230)
- PDCD4 protein affects the reaction [Resveratrol affects positive regulation of apoptotic process], in Prostate, Cell Line, Tumor (PMID 23272133)
- pterostilbene promotes the reaction [Resveratrol results in increased positive regulation of apoptotic process], in Mammary Glands, Human, Cell Line, Tumor (PMID 26459286)
- Resveratrol affects positive regulation of apoptotic process, in Prostate, Cell Line, Tumor (PMID 23272133)
- Resveratrol affects positive regulation of apoptotic process, in Nasopharynx, Cell Line, Tumor (PMID 23314035)
- Resveratrol affects positive regulation of apoptotic process, in T-Lymphocytes, Cell Line, Tumor (PMID 24331535)
- Resveratrol affects positive regulation of apoptotic process, in HeLa Cells (PMID 25061499)
- Resveratrol affects positive regulation of apoptotic process, in Cervix Uteri, Cell Line, Tumor (PMID 25061499)
- Resveratrol affects positive regulation of apoptotic process, in Breast, Cell Line, Tumor (PMID 23724044)
- Resveratrol affects positive regulation of apoptotic process, in Lymphatic System, Cell Line, Tumor (PMID 23681230)
- Resveratrol affects positive regulation of apoptotic process, in T-Lymphocytes, Cell Line (PMID 24090995)
- Resveratrol affects positive regulation of apoptotic process, in Ovary, Cell Line, Tumor (PMID 23495037)
- Resveratrol affects positive regulation of apoptotic process, in B-Lymphocytes, Cells, Cultured (PMID 23251493)
- Resveratrol affects positive regulation of apoptotic process, in Lymphocytes, Cell Line (PMID 23251493)
- Resveratrol affects positive regulation of apoptotic process, in Caco-2 Cells (PMID 23536519)
- Resveratrol affects positive regulation of apoptotic process, in HCT116 Cells (PMID 23255428, 23536519)
- Resveratrol affects positive regulation of apoptotic process, in Pancreas, Cell Line, Tumor (PMID 24604347)
- Resveratrol affects positive regulation of apoptotic process, in Skin, Cell Line, Tumor (PMID 24196280)
- Resveratrol affects positive regulation of apoptotic process, in Keloid, Fibroblasts, Cells, Cultured (PMID 23815229)
- [Resveratrol co-treated with Paclitaxel] results in increased positive regulation of apoptotic process, in Nasopharynx, Epithelial Cells, Cell Line, Tumor (PMID 19828106)
- Resveratrol inhibits the reaction [Ethanol affects positive regulation of apoptotic process], in Hepatocytes, Cell Line (PMID 24224909)
- Resveratrol inhibits the reaction [Glucose affects positive regulation of apoptotic process], in PC12 Cells (PMID 24218232)
- Resveratrol inhibits the reaction [Glucose results in increased positive regulation of apoptotic process], in Human Umbilical Vein Endothelial Cells (PMID 26188290)
- Resveratrol inhibits the reaction [Glucose results in increased positive regulation of apoptotic process], in Eye, Retina, Endothelial Cells, Cell Line (PMID 39719253)
- Resveratrol inhibits the reaction [Hydrogen Peroxide results in increased positive regulation of apoptotic process], in Human Umbilical Vein Endothelial Cells (PMID 24107596)
- [Resveratrol inhibits the reaction [MIR21 mRNA results in increased expression of BCL2 protein]] which affects positive regulation of apoptotic process, in Pancreas, Cell Line, Tumor (PMID 23359184)
- Resveratrol inhibits the reaction [Rotenone results in increased positive regulation of apoptotic process], in Neural Stem Cells, Cell Line, Tumor (PMID 25991017)
- Resveratrol promotes the reaction [Arsenic Trioxide results in increased positive regulation of apoptotic process], in Myeloid Progenitor Cells, Cell Line, Tumor (PMID 25144547)
- Resveratrol promotes the reaction [Ceramides affects positive regulation of apoptotic process], in Ovary, Cell Line, Tumor (PMID 23495037)
- Resveratrol promotes the reaction [TNFSF10 protein results in increased positive regulation of apoptotic process], in Hep G2 Cells (PMID 24892721)
- [Resveratrol results in decreased vascular endothelial cell response to fluid shear stress] which results in decreased positive regulation of apoptotic process, in Human Umbilical Vein Endothelial Cells (PMID 25198200)
- [Resveratrol results in increased activity of SIRT1 protein] inhibits the reaction [Ethanol affects positive regulation of apoptotic process], in Hepatocytes, Cell Line (PMID 24224909)
- Resveratrol results in increased positive regulation of apoptotic process, in Keloid, Fibroblasts, Cells, Cultured (PMID 26054450)
- Resveratrol results in increased positive regulation of apoptotic process, in Myeloid Progenitor Cells, Cell Line, Tumor (PMID 22406996, 25144547, 26045781)
- Resveratrol results in increased positive regulation of apoptotic process, in Pancreas, Cell Line, Tumor (PMID 25190613)
- Resveratrol results in increased positive regulation of apoptotic process, in Neural Stem Cells, Cell Line, Tumor (PMID 25875864)
- Resveratrol results in increased positive regulation of apoptotic process, in Mammary Glands, Human, Cell Line, Tumor (PMID 18444175, 26459286)
- Resveratrol results in increased positive regulation of apoptotic process, in Ovary, Cell Line, Tumor (PMID 25896424)
- Resveratrol results in increased positive regulation of apoptotic process, in Mouth, Cell Line, Tumor (PMID 24925362)
- Resveratrol results in increased positive regulation of apoptotic process, in Prostate, Cell Line, Tumor (PMID 18444175)
- Resveratrol results in increased positive regulation of apoptotic process, in Mammary Glands, Human, Epithelial Cells, Cell Line, Transformed (PMID 18444175)
- SIRT1 protein promotes the reaction [Resveratrol inhibits the reaction [Glucose results in increased positive regulation of apoptotic process]], in Eye, Retina, Endothelial Cells, Cell Line (PMID 39719253)
